Biphasic metabolism of Protochlamydia during development in Acanthamoeba castellanii
Biphasic Metabolism and Host Interaction of a Chlamydial Symbiont. Lena König, et al. mSystems. 2017 May-Jun;2(3):e00202-16. PMC5451489, F6

Biphasic metabolism of Protochlamydia during development in Acanthamoeba castellanii. This model is based on observed transcriptional patterns, enriched functional categories at different developmental stages (, , and and Fig. S2A), and independent experimental evidence reported previously (see text for references). Activity of metabolic pathways as inferred from gene expression levels followed similar trends early and at midcycle, and at the two later stages, respectively. This suggests that ATP import and an amino acid-based anabolism prevails during the EB-to-RB transition and RB replication. Later stages are characterized by a glucose-based metabolism and a pronounced increase in the activity of the tricarboxylic acid (TCA) cycle and oxidative (ox.) phosphorylation pathway. Nucleotide transporters (Ntt’s) are shown in blue, and amino acid (AA) and oligopeptide transporters are shown in green. “Multi” indicates that multiple amino acid/peptide transporters with different substrate specificities are expressed. Question marks refer to hypothetical transporters not yet identified. Asterisks indicate an increased expression at the RB stage compared to the early time point. “RNA” denotes transcription, whereas “DNA” indicates DNA replication. Glc-6-P, glucose 6-phosphate; PPP, pentose phosphate pathway; glyconeog., gluconeogenesis.
